yxiT
Bacillus subtilis 168, DBTBS 4.1

Genes
Genes Synonyms Direction Genome position Function COG ID
yxiT
- 4006434..4006676

 

Operon evidence: Northern blotting (0.8 kb transcript)
Reference: Yoshida K, et al. (2000)
Comments: The genome sequence between yxiT and the indicated terminator contains an ORF homologous to Bacillus licheniformis BL05383, yjeAA (BL00500), and Clostridium perfrigens gene CPE2311. Another potential terminator is located 250 base-pairs downstream of the yxiT stop codon. The indicated terminator agrees better with the Northern blotting result.

Promoters

No Data

Terminator

Terminator sequence Absolute position Position from stop codon Free energy [kcal/mol] Downstream of
CAATAATGAAAAGAGCCATATCCGAAAAGGGATATGGCTCAATGTTTCTACCACACA
            >>>>>>>>>>>      <<<<<<<<<<<
4006953..4006980
-546..-519
-22.8
yxiT
